CUZ1 (SGD:S000005099)
GO-CAM causal activity model. Organism: Saccharomyces cerevisiae S288C.

Annotated activities:
- CUZ1 acts in cellular response to arsenic-containing substance [PMID 24297164]
- CUZ1 acts in proteasome-mediated ubiquitin-dependent protein catabolic process [PMID 24121501]
- CUZ1 has proteasome binding [PMID 24121501]
- CUZ1 has zinc ion binding [PMID 30358795]
Other statements:
- CUZ1 (located in cytoplasm) [PMID 14562095]
- CUZ1 (located in nucleus) [PMID 14562095]